MNXR204924: reaction in the MetaNetX namespace

Reaction: GD1c (MNXM1563987) [side 1] = GD1c (MNXM1563987) [side 2]
Mass and charge balanced. Transport between compartments.

The same reaction in each source database:
- VMH GD1Cte: GD1c [cytosol] => GD1c [extracellular]
- VMH GD1Ctg: GD1c [cytosol] => GD1c [Golgi]
